Data on one enzyme class from the literature (BRENDA)
Reaction: UDP-N-acetyl-alpha-D-glucosamine + O3-[N-acetyl-alpha-D-galactosaminyl]-L-threonyl/L-seryl-[protein] = UDP + O3-[N-acetyl-beta-D-glucosaminyl-(1->3)-N-acetyl-alpha-D-galactosaminyl]-L-threonyl/L-seryl-[protein]

Natural substrates and products:
- C3GnT-deficient mice display a discrete, colonspecific reduction in Muc2 protein and increased permeability of the intestinal barrier. These mice are highly susceptible to experimental triggers of colitis and colorectal adenocarcinoma; Mus musculus [An 2007]
- expression of the enzyme is closely regulated during differentiation and dedifferentiation. Rge expression of the enzyme dramatically decreased in cancerous tissues, and the changes to the core structures of O-glycans give rise to phenotypic changes of cancer cells, such as mobility and metastatic activity; Homo sapiens [Iwai 2005]
- UDP-N-acetyl-alpha-D-glucosamine + N-acetyl-alpha-D-galactosaminyl-Ser/Thr -> UDP + N-acetyl-beta-D-glucosaminyl-(1->)3-N-acetyl-alpha-D-galactosaminyl-Ser/Thr; Homo sapiens [Lee 2009]
- UDP-N-acetyl-alpha-D-glucosamine + O3-[N-acetyl-alpha-D-galactosaminyl]-L-threonyl/L-seryl-[protein] -> UDP + O3-[N-acetyl-beta-D-glucosaminyl-(1->3)-N-acetyl-alpha-D-galactosaminyl]-L-threonyl/L-seryl-[protein]; Homo sapiens, Mus musculus [Saito 2016, Bergstrom 2017]
- UDP-N-acetyl-D-glucosamine + N-acetyl-beta-D-galactosaminyl-alpha-R -> UDP + N-acetyl-beta-D-glucosaminyl-1,3-N-acetyl-beta-D-galactosaminyl-R (R: polypeptide derived from mucin, involved in mucin oligosaccharide biosynthesis); Rattus norvegicus, Homo sapiens [Schachter 1989, Brockhausen 1983, Iwai 2002]
- UDP-N-acetyl-D-glucosamine + N-acetyl-beta-D-galactosaminyl-alpha-R -> UDP + N-acetyl-beta-D-glucosaminyl-1,3-N-acetyl-beta-D-galactosaminyl-R (important role in synthesis of mucin-type O-glycans in digestive organs); Homo sapiens [Iwai 2002]

Substrates and products:
- UDP-GlcNAc + 4-nitrophenyl-alpha-N-acetylgalactosamine -> UDP + 4-nitrophenyl N-acetyl-beta-D-glucosaminyl-1,3-N-acetyl-alpha-D-galactosamine; Homo sapiens [Saito 2016]
- UDP-GlcNAc + GlcNAc -> UDP + N-acetyl-beta-D-glucosaminyl-1,3-N-acetyl-beta-D-galactosamine; Homo sapiens [Saito 2016]
- UDP-N-acetyl-alpha-D-glucosamine + N-acetyl-alpha-D-galactosaminyl-ovine submaxillary mucin -> UDP + N-acetyl-beta-D-glucosaminyl-1,3-N-acetyl-alpha-D-galactosaminyl-ovine submaxillary mucin; Ovis aries [Schachter 1989, Brockhausen 1985]
- UDP-N-acetyl-D-glucosamine + 2-azido-2-deoxy-alpha-D-galactosyl-benzyl -> UDP + 3-O-(N-acetyl-beta-D-glucosaminyl)-2-azido-2-deoxy-alpha-D-galactosyl-benzyl; Homo sapiens [Vavasseur 1995]
- UDP-N-acetyl-D-glucosamine + 4-nitrophenyl N-acetyl-alpha-D-galactosaminide -> UDP + 4-nitrophenyl N-acetyl-beta-D-glucosaminyl-1,3-N-acetyl-alpha-D-galactosaminide; Homo sapiens [Vavasseur 1995]
- UDP-N-acetyl-D-glucosamine + 4-nitrophenyl N-acetyl-alpha-D-galactosaminide -> UDP + 4-nitrophenyl N-acetyl-beta-D-glucosaminyl-1,3-N-acetyl-alpha-D-galactosaminide (recombinant protein, best substrate); Homo sapiens [Iwai 2002]
- UDP-N-acetyl-D-glucosamine + alpha-D-galactosaminyl-4-nitrophenyl -> UDP + N-acetyl-beta-D-glucosaminyl-1,3-alpha-D-galactosaminyl-4-nitrophenyl; Homo sapiens [Vavasseur 1995]
- UDP-N-acetyl-D-glucosamine + asialofetuin -> UDP + N-acetyl-beta-D-glucosaminyl-1,3-asialofetuin (no activity with fetuin); Homo sapiens [Iwai 2002]
- UDP-N-acetyl-D-glucosamine + asialofetuin -> UDP + N-acetyl-beta-D-glucosaminyl-1,3-asialofetuin (recombinant protein); Homo sapiens [Iwai 2002]
- UDP-N-acetyl-D-glucosamine + beta-D-galactosyl-1,4-N-acetyl-alpha-D-galactosaminyl-4-nitrophenyl -> UDP + N-acetyl-beta-D-glucosaminyl-1,3-beta-D-galactosyl-1,4-N-acetyl-alpha-D-galactosaminyl-4-nitrophenyl (recombinant protein, 2.4% activity compared to N-acetyl-beta-D-galactosaminyl-alpha-4-nitrophenyl); Homo sapiens [Iwai 2002]
- UDP-N-acetyl-D-glucosamine + bovine submaxillary gland mucin -> UDP + N-acetyl-beta-D-glucosaminyl-1,3-mucin of bovine submaxillary gland (no activity with fetuin); Homo sapiens [Iwai 2002]
- UDP-N-acetyl-D-glucosamine + bovine submaxillary gland mucin -> UDP + N-acetyl-beta-D-glucosaminyl-1,3-mucin of bovine submaxillary gland (recombinant protein); Homo sapiens [Iwai 2002]
- UDP-N-acetyl-D-glucosamine + N-acetyl-alpha-D-galactosaminyl-(CH2)2NHCO(CH2)3CO2CH3 -> UDP + N-acetyl-beta-D-glucosaminyl-1,3-N-acetyl-alpha-D-galactosaminyl-(CH2)2NHCO(CH2)3CO2CH3; Homo sapiens [Vavasseur 1995]
- UDP-N-acetyl-D-glucosamine + N-acetyl-alpha-D-galactosaminyl-benzyl -> UDP + N-acetyl-beta-D-glucosaminyl-1,3-N-acetyl-alpha-D-galactosaminyl-benzyl; Homo sapiens, Rattus norvegicus, Sus scrofa [Schachter 1989, Brockhausen 1983, Brockhausen 1985, Vavasseur 1995]
- UDP-N-acetyl-D-glucosamine + N-acetyl-alpha-D-galactosaminyl-benzyl -> UDP + N-acetyl-beta-D-glucosaminyl-1,3-N-acetyl-alpha-D-galactosaminyl-benzyl (best substrate); Homo sapiens [Vavasseur 1995]
- UDP-N-acetyl-D-glucosamine + N-acetyl-alpha-D-galactosaminyl-phenyl -> UDP + N-acetyl-beta-D-glucosaminyl-1,3-N-acetyl-alpha-D-galactosaminyl-phenyl; Rattus norvegicus, Sus scrofa [Schachter 1989, Brockhausen 1983, Brockhausen 1985]
- UDP-N-acetyl-D-glucosamine + N-acetyl-beta-D-galactosaminyl-4-nitrophenyl -> UDP + N-acetyl-beta-D-glucosaminyl-1,3-N-acetyl-beta-D-galactosaminyl-4-nitrophenyl (recombinant protein, 15% activity compared to N-acetyl-beta-D-galactosaminyl-alpha-4-nitrophenyl); Homo sapiens [Iwai 2002]
- UDP-N-acetyl-D-glucosamine + N-acetyl-beta-D-galactosaminyl-MUC1 mucin -> UDP + N-acetyl-beta-D-glucosaminyl-1,3-N-acetyl-beta-D-galactosaminyl-MUC1 mucin (product: N-acetyl-beta-D-glucosaminyl-1,3-N-acetyl-beta-D-galactosamine is bound to the glycoprotein via serine or threonine residues, resulting in a core 3 structure); Homo sapiens [Iwai 2002]
- UDP-N-acetyl-D-glucosamine + N-acetyl-beta-D-galactosaminyl-R -> UDP + N-acetyl-beta-D-glucosaminyl-1,3-N-acetyl-beta-D-galactosaminyl-R; Rattus norvegicus, Homo sapiens, Sus scrofa [Brockhausen 1983, Brockhausen 1985]
- UDP-N-acetyl-D-glucosamine + N-acetyl-beta-D-galactosaminyl-R -> UDP + N-acetyl-beta-D-glucosaminyl-1,3-N-acetyl-beta-D-galactosaminyl-R (R: polypeptide derived from mucin); Homo sapiens, Rattus norvegicus, Sus scrofa [Schachter 1989]
- UDP-N-acetyl-D-glucosamine + N-acetyl-beta-D-galactosaminyl-R -> UDP + N-acetyl-beta-D-glucosaminyl-1,3-N-acetyl-beta-D-galactosaminyl-R (R: polypeptide derived from mucin; product: N-acetyl-beta-D-glucosaminyl-1,3-N-acetyl-beta-D-galactosamine is bound to the glycoprotein via serine or threonine residues); Homo sapiens [Iwai 2002]
- UDP-N-acetyl-D-glucosamine + N-acetyl-beta-D-galactosaminyl-R -> UDP + N-acetyl-beta-D-glucosaminyl-1,3-N-acetyl-beta-D-galactosaminyl-R (activity is restricted to mucins from specific tissues, e.g. stomach, small intestine, and colon; product: N-acetyl-beta-D-glucosaminyl-1,3-N-acetyl-beta-D-galactosamine is bound to the glycoprotein via serine or threonine residues); Homo sapiens [Iwai 2002]
- UDP-N-acetyl-D-glucosamine + N-acetyl-beta-D-galactosaminyl-R -> UDP + N-acetyl-beta-D-glucosaminyl-1,3-N-acetyl-beta-D-galactosaminyl-R (no acceptor substrate: native ovine submaxillary mucin, containing sialyl-2,6-N-acetyl-D-galactosaminyl-groups); Rattus norvegicus [Schachter 1989, Brockhausen 1985]
- UDP-N-acetyl-D-glucosamine + N-acetyl-beta-D-galactosaminyl-R -> UDP + N-acetyl-beta-D-glucosaminyl-1,3-N-acetyl-beta-D-galactosaminyl-R (no activity towards alpha-GalNAc residues of blood group A and the core 6 substrates, and beta-GalNAc residues of gangliosides, asialo-, lyso- and GalNAc-beta-1,4-(NeuAc-alpha-2,3-)Gal-beta-1,4-Glc-beta-1-1ceramide, i.e. GM2; product: N-acetyl-beta-D-glucosaminyl-1,3-N-acetyl-beta-D-galactosamine is bound to the glycoprotein via serine or threonine residues); Homo sapiens [Iwai 2002]
- UDP-N-acetyl-D-glucosamine + N-acetyl-beta-D-galactosaminyl-R -> UDP + N-acetyl-beta-D-glucosaminyl-1,3-N-acetyl-beta-D-galactosaminyl-R (substrate specificity is significantly influenced by the structure of the aglycon group); Homo sapiens, Rattus norvegicus [Vavasseur 1995]
- UDP-N-acetyl-D-glucosamine + N-acetyl-D-galactosyl-ovine submaxillary gland mucin -> UDP + N-acetyl-beta-D-glucosaminyl-1,3-N-acetyl-D-galactosyl-mucin of ovine submaxillary gland; Sus scrofa [Brockhausen 1985]
- UDP-N-acetyl-D-glucosamine + ovine submaxillary gland mucin -> UDP + N-acetyl-beta-D-glucosaminyl-1,3-mucin of ovine submaxillary gland (acceptor substrate is desialylated, degalactosylated, defucosylated); Homo sapiens, Rattus norvegicus [Vavasseur 1995]
- UDP-N-acetyl-D-glucosamine + phenyl 4-O-(2-deoxy-beta-D-lyxo-hexopyranosyl)-beta-D-glucopyranoside -> UDP + ? (45% of the activity with phenyl beta-lactoside. The enzyme forms a beta-D-GlcNAc-(1,3)-D-Gal glycosidic linkage); Neisseria meningitidis [Westerlind 2005]
- UDP-N-acetyl-D-glucosamine + phenyl 4-O-(3-deoxy-beta-D-xylo-hexopyranosyl)-beta-D-glucopyranoside -> UDP + ? (3% of the activity with phenyl beta-lactoside. The enzyme forms a beta-D-GlcNAc-(1,3)-D-Gal glycosidic linkage); Neisseria meningitidis [Westerlind 2005]
- UDP-N-acetyl-D-glucosamine + phenyl 4-O-(4-deoxy-beta-D-xylo-hexopyranosyl)-beta-D-glucopyranoside -> UDP + ? (15% of the activity with phenyl beta-lactoside. The enzyme forms a beta-D-GlcNAc-(1,3)-D-Gal glycosidic linkage); Neisseria meningitidis [Westerlind 2005]
- UDP-N-acetyl-D-glucosamine + phenyl 4-O-(6-deoxy-beta-D-galactopyranosyl)-beta-D-glucopyranoside -> UDP + GlcNAcbeta(1-3)(6deoxy)Galbeta(1-4)Glcbeta-phenyl (289% of the activity with phenyl beta-lactoside. The enzyme forms a beta-D-GlcNAc-(1,3)-D-Gal glycosidic linkage); Neisseria meningitidis [Westerlind 2005]
- UDP-N-acetyl-D-glucosamine + phenyl beta-lactoside -> UDP + GlcNAcbeta(1-3)Galbeta(1-4)Glc-phenyl (the enzyme forms a beta-D-GlcNAc-(1,3)-D-Gal glycosidic linkage); Neisseria meningitidis [Westerlind 2005]

Metals and ions:
- Mn2+; Sus scrofa [Schachter 1989]
- Mn2+ (absolute requirement, 10-20 mM, cannot be replaced by Co2+, Ca2+, Mg2+ or Zn2+); Sus scrofa [Brockhausen 1985]
- Mn2+ (dependent on, physiological Mn2+ concentration in Saccharomyces cerevisiae is insufficient to facilitate optimal synthesis of core 3. Mn2+ supplementation led to upregulation of reaction of glycosylation in the Golgi, resulting in increases of core 3 production. Although the supply of Mn2+ in the Golgi apparatus is essential for glycosylation, excess Mn2+ levels are toxic to yeast); Homo sapiens [Saito 2016]

Activators (+):
- NP 40 (activation); Rattus norvegicus [Vavasseur 1995]
- Triton X-100 (stimulation, 0.1% v/v, inhibits at concentrations above 0.5% v/v); Rattus norvegicus, Sus scrofa [Schachter 1989, Brockhausen 1985, Vavasseur 1995]

Inhibitors (-):
- no inhibition by 2-mercaptoethanol or N-acetyl-D-glucosamine; Sus scrofa [Brockhausen 1985]
- Co2+ (in the presence of Mn2+); Sus scrofa [Brockhausen 1985]
- deoxycholate (total inactivation); Rattus norvegicus [Vavasseur 1995]
- EDTA; Sus scrofa [Schachter 1989]
- N-iodoacetamido-galactosamine-alpha-benzyl (colon homogenates, 50% inhibition at 2 mM); Homo sapiens [Vavasseur 1995]
- NaCl (slight inhibition at 0.1 M); Rattus norvegicus [Vavasseur 1995]
- PMSF (slight inhibition at 1 mM); Rattus norvegicus [Vavasseur 1995]
- Triton X-100; Rattus norvegicus [Brockhausen 1985]
- Triton X-100 (0.5% reduces activity by 60%); Rattus norvegicus [Vavasseur 1995]
- Triton X-100 (above 0.5% v/v); Sus scrofa [Brockhausen 1985]
- Triton X-114 (slight stimulation); Rattus norvegicus [Vavasseur 1995]
- UDP (60% reduced activity at 10 mM); Rattus norvegicus [Vavasseur 1995]

KM:
- 2 mM for N-acetyl-D-galactosaminyl-alpha-benzyl; Sus scrofa [Schachter 1989, Brockhausen 1985]
- 3.2 mM for N-acetyl-alpha-D-galactosaminyl-ovine submaxillary mucin; Ovis aries [Schachter 1989, Brockhausen 1985]
- 5 mM for N-acetyl-D-galactosaminyl-alpha-phenyl; Sus scrofa [Schachter 1989, Brockhausen 1985]

Specific activity:
- 0.00009 µmol/min/mg (colon mucosa); Homo sapiens [Brockhausen 1985]
- 0.00033 µmol/min/mg (colon mucosa); Rattus norvegicus [Brockhausen 1985]
- 0.00034 µmol/min/mg (colon mucosa); Sus scrofa [Brockhausen 1985]

Function:
- malfunction (disruption of the C3GnT gene reduces levels of colon-specific Muc2 protein. Nod agonists fail to enhance goblet cell numbers and Muc2 production in C3GnT deficient mice); Mus musculus [Wang 2015]
- malfunction (mice lacking intestinal core 1-derived O-glycans (IEC C1galt1-/-) develop spontaneous colitis primarily in the distal colon, whereas mice lacking both intestinal core 1- and core 3-derived O-glycans (DKO) develop spontaneous colitis in both distal and proximal colon. DKO mice show an early onset and more severe colitis than IEC C1galt1-/- mice. Antibiotic treatment restores the mucus layer and attenuates colitis in DKO mice. Mucins from DKO mice are more susceptible to proteolysis than wild-type mucins. C3GnT-/- mice exhibits no colitis phenotype without challenge. Analysis of colitis development in wild-type and mutant mice, overview. Loss of both core 1- and core 3-derived O-glycans affects mucus layer structure and colitis susceptibility throughout the colon. Antibiotic (NMVA) treatment improves mucus layer and reduces severity of colitis in DKO mice. Colitis is driven by bacterial-mucosal interactions following mucus barrier breach); Mus musculus [Bergstrom 2017]
- metabolism (O-glycan biosynthesis pathways and proposed O-glycan structures of selected glycosyltransferases, overview. GalNAc alpha1-Ser/Thr is converted by C3 beta3GnT6 to core 3 O-glycans. Regulation of O-glycan biosynthesis, overview); Homo sapiens [Liu 2015]
- metabolism (core 1- and 3-derived O-glycans collectively contribute to the mucus barrier by protecting it from bacterial protease degradation); Mus musculus [Bergstrom 2017]
- physiological function (core 3 beta1,3-N-acetylglucosaminyltransferase (C3GnT), which controls the biosynthesis of core 3 O-glycans, is expressed mainly in the intestine and salivary glands); Mus musculus [Bergstrom 2017]
- physiological function (in humans, the core 3 structure (GlcNAcbeta1-3GalNAcalpha1-O-Ser/Thr) has been found in mucins from specific tissues such as the stomach, small intestine, and colon, and the human gene (B3GNT6) encoding the core 3 synthase (uridine diphosphate [UDP]-GlcNAc:betaGal beta1,3-N-acetylglucosaminyltransferase, beta3Gn-T6) is involved in core 3 synthesis); Homo sapiens [Saito 2016]
- physiological function (the enzyme is an important enzyme in mucin and core 3-derived O-glycans synthesis. Role of Nod proteins in regulation of intestinal goblet cell response in naive mice and mice infected with the enteric parasite Trichuris muris, overview. Nod proteins are important in postive enzyme regulation, treatment with Nod agonists upregulates C3GnT expression both in vivo and in vitro, overview); Mus musculus [Wang 2015]

Expression:
- up-regulated (stimulation of mucin-secreting LS174T cells with Nod1 and Nod2 agonists upregulates core 3 beta1,3-N-acetylglucosaminyltransferase and mucin 2); Mus musculus [Wang 2015]

Localisation:
- type II membrane protein; Homo sapiens [Iwai 2002]
- Golgi apparatus; Homo sapiens [Saito 2016]
- Golgi apparatus (in normal stomach and colon the enzyme is strongly expressed in the Golgi region of the epithelium); Homo sapiens [Iwai 2005]
- membrane; Homo sapiens, Rattus norvegicus [Vavasseur 1995, Iwai 2002, Saito 2016]
- microsome; Homo sapiens, Rattus norvegicus, Sus scrofa [Brockhausen 1985, Vavasseur 1995, Saito 2016]

Source tissue:
- absent from submaxillary glands; Rattus norvegicus, Sus scrofa [Schachter 1989, Brockhausen 1985]
- no activity in diverse cancer cell lines; Homo sapiens [Vavasseur 1995]
- tissue-specific expression; Homo sapiens, Rattus norvegicus [Vavasseur 1995]
- Caco-2 cell (expression of the enzyme is markedly down-regulated in gastric and colorectal carcinomas); Homo sapiens [Iwai 2005]
- colon; Homo sapiens, Rattus norvegicus [Vavasseur 1995, Saito 2016]
- colon (in normal stomach and colon the enzyme is strongly expressed in the Golgi region of the epithelium); Homo sapiens [Iwai 2005]
- colon (mucosa); Mus musculus [Bergstrom 2017]
- colon (normal colon, not colon cancer cells); Homo sapiens [Iwai 2002]
- colonic mucosa; Homo sapiens, Rattus norvegicus, Sus scrofa, Platyrrhini [Schachter 1989, Brockhausen 1983, Brockhausen 1985]
- colorectal adenocarcinoma cell; Homo sapiens [Liu 2015]
- epithelium; Mus musculus [Bergstrom 2017]
- goblet cell; Mus musculus [Wang 2015]
- HT-29 cell; Homo sapiens [Liu 2015]
- intestine; Mus musculus [Wang 2015, Bergstrom 2017]
- LS174T cell; Mus musculus [Wang 2015]
- skeletal muscle (low amount); Homo sapiens [Iwai 2002]
- small intestine; Homo sapiens [Iwai 2002, Saito 2016]
- small intestine (low activity); Rattus norvegicus [Schachter 1989]
- stomach; Rattus norvegicus, Sus scrofa, Ovis aries, Platyrrhini, Homo sapiens [Schachter 1989, Iwai 2002, Saito 2016]
- stomach (in normal stomach and colon the enzyme is strongly expressed in the Golgi region of the epithelium); Homo sapiens [Iwai 2005]
- stomach (low activity); Rattus norvegicus, Sus scrofa, Ovis aries, Platyrrhini [Brockhausen 1985]
- testis (low amount); Homo sapiens [Iwai 2002]

Post-translational modification:
- glycoprotein (recombinant FLAG-tagged fusion protein is glycosylated in insect cells); Homo sapiens [Iwai 2002]

Variants:
- C3GnT-deficient mice display a discrete, colonspecific reduction in Muc2 protein and increased permeability of the intestinal barrier. These mice are highly susceptible to experimental triggers of colitis and colorectal adenocarcinoma; Mus musculus [An 2007]
- C3GnT-deficient mice on a C57BL/6 background; Mus musculus [Wang 2015]
- generation of mutant mice lacking both intestinal core 1- and core 3-derived O-glycans (DKO), phenotype, overview. Generation of mutant C3GnT-/-; Mus musculus [Bergstrom 2017]
- introduction of a codon-optimized human UDP-GlcNAc:betaGal beta-1,3-N-acetylglucosaminyltransferase 6 (beta3Gn-T6) gene into Saccharomyces cerevisiae yields increases in beta3Gn-T6 activity but does not alter the level of core 3 production. The highest in vitro activity of beta3Gn-T6 is observed at Mn2+ concentrations of 10 mM and above. Supplementation of MnCl2 to the culture medium yields increases of up to 25% in the accumulation of core 3 on the MUC1ap. The yeast invertase from the core 3-producing strain is less extensively N-glycosylated, but it is partially restored by the addition of MnCl2 to the medium. Physiological Mn2+ concentration in Saccharomyces cerevisiae is insufficient to facilitate optimal synthesis of core 3. Mn2+ supplementation leads to upregulation of reaction of glycosylation in the Golgi, resulting in increases of core 3 production. Control of Mn2+ concentration is important for production of specific mammalian-type glycans in Sacchromyces cerevisiae microsomes; Homo sapiens [Saito 2016]

Subunits:
- x * 43000, amino acid sequence determination; Homo sapiens [Iwai 2002]
- x * 46600, recombinant FLAG-tagged fusion protein, SDS-PAGE; Homo sapiens [Iwai 2002]

Molecular weight:
- 43000 Da (x * 43000, amino acid sequence determination); Homo sapiens [Iwai 2002]
- 46600 Da (x * 46600, recombinant FLAG-tagged fusion protein, SDS-PAGE); Homo sapiens [Iwai 2002]

pH optimum:
- 6.5; Sus scrofa [Schachter 1989, Brockhausen 1985]
- 6.5 (assay at); Rattus norvegicus [Brockhausen 1983]
- 6.5-7 (assay at); Homo sapiens, Rattus norvegicus [Vavasseur 1995]
- 7 (assay at); Homo sapiens [Saito 2016]
- 7.2 (assay at); Homo sapiens [Iwai 2002]

Temperature optimum:
- 37 °C (assay at); Homo sapiens, Rattus norvegicus, Sus scrofa [Schachter 1989, Brockhausen 1983, Brockhausen 1985, Vavasseur 1995, Iwai 2002, Saito 2016]

Stability:
- enzyme is extremly unstable in solubilized form; Homo sapiens, Rattus norvegicus [Vavasseur 1995]
- repeated freezing and thawing results in total loss of activity; Rattus norvegicus [Vavasseur 1995]

Cloning:
- expressed in PC3 and LNCaP prostate cancer cell lines; Homo sapiens [Lee 2009]
- expression in Spodoptera frugiperda Sf21 cells via baculovirus infection as soluble FLAG-tagged fusion protein; Homo sapiens [Iwai 2002]
- gene B3gnt6; Mus musculus [Wang 2015]
- gene B3GNT6, recombinant expression in CHO-K1 cells. Glycosylation-related genes in CHO-K1 cells are present, but strictly suppressed and regulated. CHO cells are transiently co-transfected with plasmids encoding extended C1 beta3GnT3, C2 beta6GnT1, or C3 beta3GnT6 with or without ST6Gal I or CHST4, respectively, and resulting O-glycan and core chain spectrum, overview; Homo sapiens [Liu 2015]
- gene B3GNT6, recombinant expression in Saccharomyces cerevisiae, the human beta3Gn-T6 is produced as a protein fused with the transmembrane domains of Saccharomyces cerevisiae glycosyltransferases (ScMnn9p, ScMnn2p, ScMnn1p, or ScGnt1p), thereby localizing beta3Gn-T6 to the Golgi, optimization of beta3Gn-T6 expression; Homo sapiens [Saito 2016]

Purification:
- recombinant from Sf21 insect cells as FLAG-tagged fusion protein; Homo sapiens [Iwai 2002]

Application:
- medicine (the enzyme would be a useful marker for distinguishing between benign adenomas and premalignant lesions); Homo sapiens [Iwai 2005]

Enzyme: EC 2.4.1.147: acetylgalactosaminyl-O-glycosyl-glycoprotein beta-1,3-N-acetylglucosaminyltransferase.
Class: Transferases > Glycosyltransferases > Hexosyltransferases
Synonyms: acetylglucosaminyltransferase, uridine diphosphoacetylglucosamine-mucin beta(1-3)-, beta3-N-acetylglucosaminyltransferase-6, beta3Gn-T6, beta3GnT-6, C3 beta3GnT6, C3GnT, core 3 beta 1,3-N-acetylglucosaminyltransferase, core 3 beta1,3-N-acetylglucosaminyltransferase, core 3 beta3-GlcNAc-T, core 3 beta3-N-acetylglucosaminyltransferase 6, core 3 synthase, core 3beta-GlcNAc-transferase, core3 O-glycan synthase, core3 synthase, mucin core 3 beta3-GlcNAc-transferase, O-glycosyl-oligosaccharide-glycoprotein N-acetylglucosaminyltransferase III, uridine diphosphoacetylglucosamine-mucin beta(1-3)-acetylglucosaminyltransferase
KEGG pathways: Mucin type O-glycan biosynthesis
MetaCyc pathways: mucin core 3 and core 4 O-glycosylation
Protein:
- Homo sapiens, Ovis aries, Platyrrhini, Rattus norvegicus, Sus scrofa, Neisseria meningitidis, Mus musculus [Schachter 1989, Brockhausen 1983, Brockhausen 1985, Vavasseur 1995, Iwai 2005, Westerlind 2005, An 2007, Lee 2009]
- submaxillary glands; no activity in Canis familiaris [Schachter 1989, Brockhausen 1985]
- B3gnt6 (Q3USF0); Mus musculus [Bergstrom 2017]
- B3gnt6 (Q3USF0) (gene B3gnt6); Mus musculus, Mus musculus C57BL/6 [Wang 2015]
- B3GNT6 (Q6ZMB0); Homo sapiens [Saito 2016]
- B3GNT6 (Q6ZMB0) (enzyme form beta3-Gn-T6); Homo sapiens [Iwai 2002]
- B3GNT6 (Q6ZMB0) (gene B3gnt6); Homo sapiens [Liu 2015]
Names used:
- [UDP]-GlcNAc:betaGal beta1,3-N-acetylglucosaminyltransferase; Homo sapiens [Saito 2016]
- B3GNT6; Homo sapiens [Saito 2016]
- beta3-N-acetylglucosaminyltransferase-6; Homo sapiens [Lee 2009]
- beta3Gn-T6; Homo sapiens [Iwai 2002, Iwai 2005, Saito 2016]
- beta3GnT-6; Homo sapiens [Lee 2009]
- C3 beta3GnT6; Homo sapiens [Liu 2015]
- C3GnT; Mus musculus [An 2007, Wang 2015, Bergstrom 2017]
- core 3 beta 1,3-N-acetylglucosaminyltransferase; Mus musculus [An 2007]
- core 3 beta1,3-N-acetylglucosaminyltransferase; Mus musculus [Wang 2015, Bergstrom 2017]
- core 3 beta3-GlcNAc-T; Homo sapiens, Rattus norvegicus [Vavasseur 1995]
- core 3 beta3-N-acetylglucosaminyltransferase 6; Homo sapiens [Liu 2015]
- core 3 synthase; Homo sapiens [Iwai 2002, Iwai 2005, Saito 2016]
- core3 O-glycan synthase; Homo sapiens [Lee 2009]
- core3 synthase; Homo sapiens [Lee 2009]
- UDPGlcNAc:betaGal beta-1,3-N-acetylglucosaminyltransferase 6; Homo sapiens [Saito 2016]
- uridine diphosphate; Homo sapiens [Saito 2016]

References:
[Schachter 1989] Schachter, H.; Brockhausen, I.; Hull, E. High-performance liquid chromatography assays for N-acetylglucosaminyltransferases involved in N- and O-glycan synthesis (1989), Methods Enzymol., 179, 351-397.
[Brockhausen 1983] Brockhausen, I.; Rachaman, E.S.; Matta, K.L.; Schachter, H. The separation by liquid chromatography (under elevated pressure) of phenyl, benzyl, and O-nitrophenyl glycosides of oligosaccharides. Analysis of substrates and products for four N-acetyl-D-glucosaminyl-transferases involved in mucin synthesis (1983), Carbohydr. Res., 120, 3-16.
[Brockhausen 1985] Brockhausen, I.; Matta, K.L.; Orr, J.; Schachter, H. Mucin synthesis. UDP-GlcNAc:GalNAc-R beta 3-N-acetylglucosaminyltransferase and UDP-GlcNAc:GlcNAc beta 1-3GalNAc-R (GlcNAc to GalNAc) beta 6-N-acetylglucosaminyltransferase from pig and rat colon mucosa (1985), Biochemistry, 24, 1866-1874.
[Vavasseur 1995] Vavasseur, F.; Yang, J.M.; Dole, K.; Paulsen, H.; Brockhausen, I. Synthesis of O-glycan core 3: characterization of UDP-GlcNAc:GalNAc-R beta3-N-acetyl-glucosaminyltransferase activity from colonic mucosal tissues and lack of the activity in human cancer cell lines (1995), Glycobiology, 5, 351-357.
[Iwai 2002] Iwai, T.; Inaba, N.; Naundorf, A.; Zhang, Y.; Gotoh, M.; Iwasaki, H.; Kudo, T.; Togayachi, A.; Ishizuka, Y.; Nakanishi, H.; Narimatsu, H. Molecular cloning and characterization of a novel UDP-GlcNAc:GalNAc-peptide beta1,3-N-acetylglucosaminyltransferase (beta3Gn-T6), an enzyme synthesizing the core 3 structure of O-glycans (2002), J. Biol. Chem., 277, 12802-12809.
[Iwai 2005] Iwai, T.; Kudo, T.; Kawamoto, R.; Kubota, T.; Togayachi, A.; Hiruma, T.; Okada, T.; Kawamoto, T.; Morozumi, K.; Narimatsu, H. Core 3 synthase is down-regulated in colon carcinoma and profoundly suppresses the metastatic potential of carcinoma cells (2005), Proc. Natl. Acad. Sci. USA, 102, 4572-4577.
[Westerlind 2005] Westerlind, U.; Hagback, P.; Tidbaeck, B.; Wiik, L.; Blixt, O.; Razi, N.; Norberg, T. Synthesis of deoxy and acylamino derivatives of lactose and use of these for probing the active site of Neisseria meningitidis N-acetylglucosaminyltransferase (2005), Carbohydr. Res., 340, 221-233.
[An 2007] An, G.; Wei, B.; Xia, B.; McDaniel, J.M.; Ju, T.; Cummings, R.D.; Braun, J.; Xia, L. Increased susceptibility to colitis and colorectal tumors in mice lacking core 3-derived O-glycans (2007), J. Exp. Med., 204, 1417-1429.
[Lee 2009] Lee, S.; Hatakeyama, S.; Yu, S.; Bao, X.; Ohyama, C.; Khoo, K.; Fukuda, M.; Fukuda, M. Core3 O-glycan synthase suppresses tumor formation and metastasis of prostate carcinoma PC3 and LNCaP cells through down-regulation of alpha2beta1 integrin complex (2009), J. Biol. Chem., 284, 17157-17169.
[Wang 2015] Wang, H.; Kim, J.J.; Denou, E.; Gallagher, A.; Thornton, D.J.; Shajib, M.S.; Xia, L.; Schertzer, J.D.; Grencis, R.K.; Philpott, D.J.; Khan, W.I. New role of Nod proteins in regulation of intestinal goblet cell response in the context of innate host defense in an enteric parasite infection (2015), Infect. Immun., 84, 275-285.
[Liu 2015] Liu, J.; Jin, C.; Cherian, R.M.; Karlsson, N.G.; Holgersson, J. O-glycan repertoires on a mucin-type reporter protein expressed in CHO cell pools transiently transfected with O-glycan core enzyme cDNAs (2015), J. Biotechnol., 199, 77-89.
[Saito 2016] Saito, F.; Sakamoto, I.; Kanatani, A.; Chiba, Y. Manganese ion concentration affects production of human core 3 O-glycan in Saccharomyces cerevisiae (2016), Biochim. Biophys. Acta, 1860, 1809-1820 .
[Bergstrom 2017] Bergstrom, K.; Fu, J.; Johansson, M.E.; Liu, X.; Gao, N.; Wu, Q.; Song, J.; McDaniel, J.M.; McGee, S.; Chen, W.; Braun, J.; Hansson, G.C.; Xia, L. Core 1- and 3-derived O-glycans collectively maintain the colonic mucus barrier and protect against spontaneous colitis in mice (2017), Mucosal Immunol., 10, 91-103 .